Ozone (part 30 of 46)
Homo sapiens, Comparative Toxicogenomics Database, MeSH D010126

- [Air Pollutants results in increased abundance of Ozone] which affects the expression of PSMA7 mRNA (PMID 35430440)
- [Volatile Organic Compounds co-treated with Ozone] results in increased expression of PSMA7 mRNA (PMID 32699268)
- [Air Pollutants results in increased abundance of Ozone] which affects the expression of PSMB2 mRNA (PMID 35430440)
- [Acrolein co-treated with methacrylaldehyde co-treated with alpha-pinene co-treated with Ozone] results in increased oxidation of PSMC6 mRNA (PMID 32699268)
- [Air Pollutants results in increased abundance of [Acrolein co-treated with methacrylaldehyde co-treated with alpha-pinene co-treated with Ozone]] which results in increased oxidation of PSMC6 mRNA (PMID 32699268)
- [Air Pollutants results in increased abundance of Ozone] which affects the expression of PSMC6 mRNA (PMID 35430440)
- [Volatile Organic Compounds co-treated with Ozone] results in increased oxidation of PSMC6 mRNA (PMID 32699268)
- [Acrolein co-treated with methacrylaldehyde co-treated with alpha-pinene co-treated with Ozone] results in increased oxidation of PSMD1 mRNA (PMID 32699268)
- [Air Pollutants results in increased abundance of [Acrolein co-treated with methacrylaldehyde co-treated with alpha-pinene co-treated with Ozone]] which results in increased oxidation of PSMD1 mRNA (PMID 32699268)
- [Volatile Organic Compounds co-treated with Ozone] results in increased oxidation of PSMD1 mRNA (PMID 32699268)
- [Air Pollutants results in increased abundance of Ozone] which affects the expression of PSMD10 mRNA (PMID 35430440)
- [Acrolein co-treated with methacrylaldehyde co-treated with alpha-pinene co-treated with Ozone] results in decreased expression of PSMD11 mRNA (PMID 32699268)
- [Air Pollutants results in increased abundance of [Acrolein co-treated with methacrylaldehyde co-treated with alpha-pinene co-treated with Ozone]] which results in decreased expression of PSMD11 mRNA (PMID 32699268)
- [Air Pollutants results in increased abundance of Ozone] which affects the expression of PSMD11 mRNA (PMID 35430440)
- [Volatile Organic Compounds co-treated with Ozone] results in decreased expression of PSMD11 mRNA (PMID 32699268)
- [Air Pollutants results in increased abundance of Ozone] which affects the expression of PSMD12 mRNA (PMID 35430440)
- [Acrolein co-treated with methacrylaldehyde co-treated with Ozone] results in decreased expression of PSMD2 mRNA (PMID 32845096)
- [Acrolein co-treated with methacrylaldehyde co-treated with alpha-pinene co-treated with Ozone] results in increased expression of PSMD7 mRNA (PMID 32699268)
- [Air Pollutants results in increased abundance of [Acrolein co-treated with methacrylaldehyde co-treated with alpha-pinene co-treated with Ozone]] which results in increased expression of PSMD7 mRNA (PMID 32699268)
- [Volatile Organic Compounds co-treated with Ozone] results in increased expression of PSMD7 mRNA (PMID 32699268)
- [Acrolein co-treated with methacrylaldehyde co-treated with alpha-pinene co-treated with Ozone] results in increased oxidation of PSME1 mRNA (PMID 32699268)
- [Air Pollutants results in increased abundance of [Acrolein co-treated with methacrylaldehyde co-treated with alpha-pinene co-treated with Ozone]] which results in increased oxidation of PSME1 mRNA (PMID 32699268)
- [Volatile Organic Compounds co-treated with Ozone] results in increased oxidation of PSME1 mRNA (PMID 32699268)
- [Air Pollutants results in increased abundance of Ozone] which affects the expression of PSME3 mRNA (PMID 35430440)
- [Air Pollutants results in increased abundance of Ozone] which affects the expression of PSMG2 mRNA (PMID 35430440)
- [Air Pollutants results in increased abundance of Ozone] which affects the expression of PSMG4 mRNA (PMID 35430440)
- [Air Pollutants results in increased abundance of Ozone] which affects the expression of PSPC1 mRNA (PMID 35430440)
- [Air Pollutants results in increased abundance of Ozone] which affects the expression of PSTPIP1 mRNA (PMID 35430440)
- [Acrolein co-treated with methacrylaldehyde co-treated with alpha-pinene co-treated with Ozone] results in increased expression of PTAFR mRNA (PMID 32699268)
- [Air Pollutants results in increased abundance of [Acrolein co-treated with methacrylaldehyde co-treated with alpha-pinene co-treated with Ozone]] which results in increased expression of PTAFR mRNA (PMID 32699268)
- [Volatile Organic Compounds co-treated with Ozone] results in increased expression of PTAFR mRNA (PMID 32699268)
- [Acrolein co-treated with methacrylaldehyde co-treated with Ozone] results in increased oxidation of PTBP1 mRNA (PMID 32845096)
- [Air Pollutants results in increased abundance of Ozone] which affects the expression of PTCD3 mRNA (PMID 35430440)
- [Air Pollutants results in increased abundance of Ozone] which affects the expression of PTGDR2 mRNA (PMID 35430440)
- [Acrolein co-treated with methacrylaldehyde co-treated with alpha-pinene co-treated with Ozone] results in increased oxidation of PTGS1 mRNA (PMID 32699268)
- [Air Pollutants results in increased abundance of [Acrolein co-treated with methacrylaldehyde co-treated with alpha-pinene co-treated with Ozone]] which results in increased oxidation of PTGS1 mRNA (PMID 32699268)
- [Volatile Organic Compounds co-treated with Ozone] results in increased oxidation of PTGS1 mRNA (PMID 32699268)
- [Aripiprazole co-treated with Ozone] results in increased expression of PTGS2 mRNA (PMID 31476115)
- ferric ammonium citrate inhibits the reaction [Ozone results in increased expression of PTGS2 mRNA] (PMID 24862973)
- [Acrolein co-treated with methacrylaldehyde co-treated with alpha-pinene co-treated with Ozone] results in increased expression of PTHLH mRNA (PMID 32699268)
- [Acrolein co-treated with methacrylaldehyde co-treated with Ozone] results in decreased expression of PTHLH mRNA (PMID 32845096)
- [Air Pollutants results in increased abundance of [Acrolein co-treated with methacrylaldehyde co-treated with alpha-pinene co-treated with Ozone]] which results in increased expression of PTHLH mRNA (PMID 32699268)
- [Volatile Organic Compounds co-treated with Ozone] results in increased expression of PTHLH mRNA (PMID 32699268)
- [Air Pollutants results in increased abundance of Ozone] which affects the expression of PTK2B mRNA (PMID 35430440)
- [Acrolein co-treated with methacrylaldehyde co-treated with alpha-pinene co-treated with Ozone] results in increased oxidation of PTPA mRNA (PMID 32699268)
- [Air Pollutants results in increased abundance of [Acrolein co-treated with methacrylaldehyde co-treated with alpha-pinene co-treated with Ozone]] which results in increased oxidation of PTPA mRNA (PMID 32699268)
- [Volatile Organic Compounds co-treated with Ozone] results in increased oxidation of PTPA mRNA (PMID 32699268)
- [Air Pollutants results in increased abundance of Ozone] which affects the expression of PTPN2 mRNA (PMID 35430440)
- [Acrolein co-treated with methacrylaldehyde co-treated with alpha-pinene co-treated with Ozone] results in decreased expression of PTPRA mRNA (PMID 32699268)
- [Air Pollutants results in increased abundance of [Acrolein co-treated with methacrylaldehyde co-treated with alpha-pinene co-treated with Ozone]] which results in decreased expression of PTPRA mRNA (PMID 32699268)
- [Volatile Organic Compounds co-treated with Ozone] results in decreased expression of PTPRA mRNA (PMID 32699268)
- [Air Pollutants results in increased abundance of Ozone] which affects the expression of PTPRE mRNA (PMID 35430440)
- [Acrolein co-treated with methacrylaldehyde co-treated with alpha-pinene co-treated with Ozone] results in increased oxidation of PTPRF mRNA (PMID 32699268)
- [Air Pollutants results in increased abundance of [Acrolein co-treated with methacrylaldehyde co-treated with alpha-pinene co-treated with Ozone]] which results in increased oxidation of PTPRF mRNA (PMID 32699268)
- [Volatile Organic Compounds co-treated with Ozone] results in increased oxidation of PTPRF mRNA (PMID 32699268)
- [Acrolein co-treated with methacrylaldehyde co-treated with alpha-pinene co-treated with Ozone] results in decreased expression of and results in increased oxidation of PTPRK mRNA (PMID 32699268)
- [Acrolein co-treated with methacrylaldehyde co-treated with Ozone] results in decreased expression of and results in increased oxidation of PTPRK mRNA (PMID 32845096)
- [Air Pollutants results in increased abundance of [Acrolein co-treated with methacrylaldehyde co-treated with alpha-pinene co-treated with Ozone]] which results in decreased expression of and results in increased oxidation of PTPRK mRNA (PMID 32699268)
- [Volatile Organic Compounds co-treated with Ozone] results in decreased expression of and results in increased oxidation of PTPRK mRNA (PMID 32699268)
- [Acrolein co-treated with methacrylaldehyde co-treated with alpha-pinene co-treated with Ozone] results in decreased expression of PTPRU mRNA (PMID 32699268)
- [Air Pollutants results in increased abundance of [Acrolein co-treated with methacrylaldehyde co-treated with alpha-pinene co-treated with Ozone]] which results in decreased expression of PTPRU mRNA (PMID 32699268)
- [Volatile Organic Compounds co-treated with Ozone] results in decreased expression of PTPRU mRNA (PMID 32699268)
- [Air Pollutants results in increased abundance of Ozone] which affects the expression of PTTG1IP mRNA (PMID 35430440)
- [Air Pollutants results in increased abundance of Ozone] which affects the expression of PTTG2 mRNA (PMID 35430440)
- [Acrolein co-treated with methacrylaldehyde co-treated with alpha-pinene co-treated with Ozone] results in increased oxidation of PUF60 mRNA (PMID 32699268)
- [Air Pollutants results in increased abundance of [Acrolein co-treated with methacrylaldehyde co-treated with alpha-pinene co-treated with Ozone]] which results in increased oxidation of PUF60 mRNA (PMID 32699268)
- [Volatile Organic Compounds co-treated with Ozone] results in increased oxidation of PUF60 mRNA (PMID 32699268)
- [Acrolein co-treated with methacrylaldehyde co-treated with alpha-pinene co-treated with Ozone] results in increased oxidation of PUS1 mRNA (PMID 32699268)
- [Air Pollutants results in increased abundance of [Acrolein co-treated with methacrylaldehyde co-treated with alpha-pinene co-treated with Ozone]] which results in increased oxidation of PUS1 mRNA (PMID 32699268)
- [Volatile Organic Compounds co-treated with Ozone] results in increased oxidation of PUS1 mRNA (PMID 32699268)
- [Acrolein co-treated with methacrylaldehyde co-treated with alpha-pinene co-treated with Ozone] results in increased oxidation of PUS3 mRNA (PMID 32699268)
- [Air Pollutants results in increased abundance of [Acrolein co-treated with methacrylaldehyde co-treated with alpha-pinene co-treated with Ozone]] which results in increased oxidation of PUS3 mRNA (PMID 32699268)
- [Volatile Organic Compounds co-treated with Ozone] results in increased oxidation of PUS3 mRNA (PMID 32699268)
- [Acrolein co-treated with methacrylaldehyde co-treated with alpha-pinene co-treated with Ozone] results in increased oxidation of PWWP3A mRNA (PMID 32699268)
- [Air Pollutants results in increased abundance of [Acrolein co-treated with methacrylaldehyde co-treated with alpha-pinene co-treated with Ozone]] which results in increased oxidation of PWWP3A mRNA (PMID 32699268)
- [Volatile Organic Compounds co-treated with Ozone] results in increased oxidation of PWWP3A mRNA (PMID 32699268)
- [Ozone results in increased abundance of Soot metabolite] which results in increased expression of PXDNL mRNA (PMID 28410501)
- [Air Pollutants results in increased abundance of Ozone] which affects the expression of PXMP2 mRNA (PMID 35430440)
- [Acrolein co-treated with methacrylaldehyde co-treated with alpha-pinene co-treated with Ozone] results in increased oxidation of PXN mRNA (PMID 32699268)
- [Air Pollutants results in increased abundance of [Acrolein co-treated with methacrylaldehyde co-treated with alpha-pinene co-treated with Ozone]] which results in increased oxidation of PXN mRNA (PMID 32699268)
- [Air Pollutants results in increased abundance of Ozone] which affects the expression of PXN mRNA (PMID 35430440)
- [Volatile Organic Compounds co-treated with Ozone] results in increased oxidation of PXN mRNA (PMID 32699268)
- [Aripiprazole co-treated with Ozone] results in decreased expression of PYCARD mRNA (PMID 31476115)
- [Acrolein co-treated with methacrylaldehyde co-treated with alpha-pinene co-treated with Ozone] results in increased oxidation of PYCR2 mRNA (PMID 32699268)
- [Air Pollutants results in increased abundance of [Acrolein co-treated with methacrylaldehyde co-treated with alpha-pinene co-treated with Ozone]] which results in increased oxidation of PYCR2 mRNA (PMID 32699268)
- [Volatile Organic Compounds co-treated with Ozone] results in increased oxidation of PYCR2 mRNA (PMID 32699268)
- [Air Pollutants results in increased abundance of Ozone] which affects the expression of PYGM mRNA (PMID 35430440)
- [Acrolein co-treated with methacrylaldehyde co-treated with alpha-pinene co-treated with Ozone] results in increased oxidation of PYGO2 mRNA (PMID 32699268)
- [Air Pollutants results in increased abundance of [Acrolein co-treated with methacrylaldehyde co-treated with alpha-pinene co-treated with Ozone]] which results in increased oxidation of PYGO2 mRNA (PMID 32699268)
- [Volatile Organic Compounds co-treated with Ozone] results in increased oxidation of PYGO2 mRNA (PMID 32699268)
- [Acrolein co-treated with methacrylaldehyde co-treated with alpha-pinene co-treated with Ozone] results in increased oxidation of PYROXD1 mRNA (PMID 32699268)
- [Air Pollutants results in increased abundance of [Acrolein co-treated with methacrylaldehyde co-treated with alpha-pinene co-treated with Ozone]] which results in increased oxidation of PYROXD1 mRNA (PMID 32699268)
- [Volatile Organic Compounds co-treated with Ozone] results in increased oxidation of PYROXD1 mRNA (PMID 32699268)
- [Air Pollutants results in increased abundance of Ozone] which affects the expression of PZP mRNA (PMID 35430440)
- [Acrolein co-treated with methacrylaldehyde co-treated with alpha-pinene co-treated with Ozone] results in increased expression of and results in increased oxidation of QARS1 mRNA (PMID 32699268)
- [Air Pollutants results in increased abundance of [Acrolein co-treated with methacrylaldehyde co-treated with alpha-pinene co-treated with Ozone]] which results in increased expression of and results in increased oxidation of QARS1 mRNA (PMID 32699268)
- [Volatile Organic Compounds co-treated with Ozone] results in increased expression of and results in increased oxidation of QARS1 mRNA (PMID 32699268)
- [Air Pollutants results in increased abundance of Ozone] which affects the expression of QKI mRNA (PMID 35430440)
- [Air Pollutants results in increased abundance of Ozone] which affects the expression of QRICH1 mRNA (PMID 35430440)
- [Air Pollutants results in increased abundance of Ozone] which affects the expression of QTGAL mRNA (PMID 35430440)
- [Acrolein co-treated with methacrylaldehyde co-treated with alpha-pinene co-treated with Ozone] results in increased expression of R3HDM2 mRNA (PMID 32699268)
- [Air Pollutants results in increased abundance of [Acrolein co-treated with methacrylaldehyde co-treated with alpha-pinene co-treated with Ozone]] which results in increased expression of R3HDM2 mRNA (PMID 32699268)
- [Volatile Organic Compounds co-treated with Ozone] results in increased expression of R3HDM2 mRNA (PMID 32699268)
- [Air Pollutants results in increased abundance of Ozone] which affects the expression of R3HDM4 mRNA (PMID 35430440)
- [Air Pollutants results in increased abundance of Ozone] which affects the expression of RAB21 mRNA (PMID 35430440)
- [Air Pollutants results in increased abundance of Ozone] which affects the expression of RAB22A mRNA (PMID 35430440)
- [Air Pollutants results in increased abundance of Ozone] which affects the expression of RAB24 mRNA (PMID 35430440)
- [Air Pollutants results in increased abundance of Ozone] which affects the expression of RAB29 mRNA (PMID 35430440)
- [Air Pollutants results in increased abundance of Ozone] which affects the expression of RAB2B mRNA (PMID 35430440)
- [Acrolein co-treated with methacrylaldehyde co-treated with alpha-pinene co-treated with Ozone] results in increased oxidation of RAB34 mRNA (PMID 32699268)
- [Acrolein co-treated with methacrylaldehyde co-treated with Ozone] results in increased oxidation of RAB34 mRNA (PMID 32845096)
- [Air Pollutants results in increased abundance of [Acrolein co-treated with methacrylaldehyde co-treated with alpha-pinene co-treated with Ozone]] which results in increased oxidation of RAB34 mRNA (PMID 32699268)
- [Volatile Organic Compounds co-treated with Ozone] results in increased oxidation of RAB34 mRNA (PMID 32699268)
- [Acrolein co-treated with methacrylaldehyde co-treated with alpha-pinene co-treated with Ozone] affects the expression of RAB43 mRNA (PMID 32699268)
- [Air Pollutants results in increased abundance of [Acrolein co-treated with methacrylaldehyde co-treated with alpha-pinene co-treated with Ozone]] which affects the expression of RAB43 mRNA (PMID 32699268)
- [Air Pollutants results in increased abundance of Ozone] which affects the expression of RAB43 mRNA (PMID 35430440)
- [Volatile Organic Compounds co-treated with Ozone] affects the expression of RAB43 mRNA (PMID 32699268)
- [Air Pollutants results in increased abundance of Ozone] which affects the expression of RAB4B-EGLN2 mRNA (PMID 35430440)
- [Acrolein co-treated with methacrylaldehyde co-treated with alpha-pinene co-treated with Ozone] results in increased oxidation of RAB5C mRNA (PMID 32699268)
- [Acrolein co-treated with methacrylaldehyde co-treated with Ozone] results in increased oxidation of RAB5C mRNA (PMID 32845096)
- [Air Pollutants results in increased abundance of [Acrolein co-treated with methacrylaldehyde co-treated with alpha-pinene co-treated with Ozone]] which results in increased oxidation of RAB5C mRNA (PMID 32699268)
- [Air Pollutants results in increased abundance of Ozone] which affects the expression of RAB5C mRNA (PMID 35430440)
- [Volatile Organic Compounds co-treated with Ozone] results in increased oxidation of RAB5C mRNA (PMID 32699268)
- [Air Pollutants results in increased abundance of Ozone] which affects the expression of RAB8B mRNA (PMID 35430440)
- [Acrolein co-treated with methacrylaldehyde co-treated with alpha-pinene co-treated with Ozone] results in increased expression of RABEP2 mRNA (PMID 32699268)
- [Air Pollutants results in increased abundance of [Acrolein co-treated with methacrylaldehyde co-treated with alpha-pinene co-treated with Ozone]] which results in increased expression of RABEP2 mRNA (PMID 32699268)
- [Volatile Organic Compounds co-treated with Ozone] results in increased expression of RABEP2 mRNA (PMID 32699268)
- [Air Pollutants results in increased abundance of Ozone] which affects the expression of RABGAP1L mRNA (PMID 35430440)
- [Acrolein co-treated with methacrylaldehyde co-treated with alpha-pinene co-treated with Ozone] results in increased oxidation of RABGGTA mRNA (PMID 32699268)
- [Air Pollutants results in increased abundance of [Acrolein co-treated with methacrylaldehyde co-treated with alpha-pinene co-treated with Ozone]] which results in increased oxidation of RABGGTA mRNA (PMID 32699268)
- [Volatile Organic Compounds co-treated with Ozone] results in increased oxidation of RABGGTA mRNA (PMID 32699268)
- [Air Pollutants results in increased abundance of Ozone] which affects the expression of RABGGTB mRNA (PMID 35430440)
- [Air Pollutants results in increased abundance of Ozone] which affects the expression of RABL6 mRNA (PMID 35430440)
- [Oxygen co-treated with Ozone co-treated with Cannabidiol] results in decreased expression of RAC1 mRNA (PMID 32992648)
- [Oxygen co-treated with Ozone] results in decreased expression of RAC1 mRNA (PMID 32992648)
- [Acrolein co-treated with methacrylaldehyde co-treated with alpha-pinene co-treated with Ozone] results in increased oxidation of RAC2 mRNA (PMID 32699268)
- [Air Pollutants results in increased abundance of [Acrolein co-treated with methacrylaldehyde co-treated with alpha-pinene co-treated with Ozone]] which results in increased oxidation of RAC2 mRNA (PMID 32699268)
- [Volatile Organic Compounds co-treated with Ozone] results in increased oxidation of RAC2 mRNA (PMID 32699268)
- [Acrolein co-treated with methacrylaldehyde co-treated with alpha-pinene co-treated with Ozone] results in increased oxidation of RACGAP1 mRNA (PMID 32699268)
- [Air Pollutants results in increased abundance of [Acrolein co-treated with methacrylaldehyde co-treated with alpha-pinene co-treated with Ozone]] which results in increased oxidation of RACGAP1 mRNA (PMID 32699268)
- [Volatile Organic Compounds co-treated with Ozone] results in increased oxidation of RACGAP1 mRNA (PMID 32699268)
- [Acrolein co-treated with methacrylaldehyde co-treated with alpha-pinene co-treated with Ozone] results in decreased expression of and results in increased oxidation of RAD17 mRNA (PMID 32699268)
- [Acrolein co-treated with methacrylaldehyde co-treated with Ozone] results in decreased expression of RAD17 mRNA (PMID 32845096)
- [Air Pollutants results in increased abundance of [Acrolein co-treated with methacrylaldehyde co-treated with alpha-pinene co-treated with Ozone]] which results in decreased expression of and results in increased oxidation of RAD17 mRNA (PMID 32699268)
- [Volatile Organic Compounds co-treated with Ozone] results in decreased expression of and results in increased oxidation of RAD17 mRNA (PMID 32699268)
- [Acrolein co-treated with methacrylaldehyde co-treated with alpha-pinene co-treated with Ozone] results in increased oxidation of RAD23A mRNA (PMID 32699268)
- [Acrolein co-treated with methacrylaldehyde co-treated with Ozone] results in increased oxidation of RAD23A mRNA (PMID 32845096)
- [Air Pollutants results in increased abundance of [Acrolein co-treated with methacrylaldehyde co-treated with alpha-pinene co-treated with Ozone]] which results in increased oxidation of RAD23A mRNA (PMID 32699268)
- [Volatile Organic Compounds co-treated with Ozone] results in increased oxidation of RAD23A mRNA (PMID 32699268)
- [Acrolein co-treated with methacrylaldehyde co-treated with alpha-pinene co-treated with Ozone] results in decreased expression of and results in increased oxidation of RAD50 mRNA (PMID 32699268)
- [Air Pollutants results in increased abundance of [Acrolein co-treated with methacrylaldehyde co-treated with alpha-pinene co-treated with Ozone]] which results in decreased expression of and results in increased oxidation of RAD50 mRNA (PMID 32699268)
- [Volatile Organic Compounds co-treated with Ozone] results in decreased expression of and results in increased oxidation of RAD50 mRNA (PMID 32699268)
- [Air Pollutants results in increased abundance of Ozone] which affects the expression of RAD51D mRNA (PMID 35430440)
- [Acrolein co-treated with methacrylaldehyde co-treated with alpha-pinene co-treated with Ozone] results in increased oxidation of RAD54B mRNA (PMID 32699268)
- [Air Pollutants results in increased abundance of [Acrolein co-treated with methacrylaldehyde co-treated with alpha-pinene co-treated with Ozone]] which results in increased oxidation of RAD54B mRNA (PMID 32699268)
- [Volatile Organic Compounds co-treated with Ozone] results in increased oxidation of RAD54B mRNA (PMID 32699268)
- [Air Pollutants results in increased abundance of Ozone] which affects the expression of RAE1 mRNA (PMID 35430440)
- [Air Pollutants results in increased abundance of Ozone] which affects the methylation of RAET1L gene (PMID 35835166)
- [Oxygen co-treated with Ozone co-treated with Cannabidiol] results in decreased expression of RAF1 mRNA (PMID 32992648)
- [Oxygen co-treated with Ozone] results in decreased expression of RAF1 mRNA (PMID 32992648)
- [Air Pollutants results in increased abundance of Ozone] which affects the expression of RALGAPA2 mRNA (PMID 35430440)
- [Acrolein co-treated with methacrylaldehyde co-treated with alpha-pinene co-treated with Ozone] results in increased expression of RALGDS mRNA (PMID 32699268)
- [Air Pollutants results in increased abundance of [Acrolein co-treated with methacrylaldehyde co-treated with alpha-pinene co-treated with Ozone]] which results in increased expression of RALGDS mRNA (PMID 32699268)
- [Volatile Organic Compounds co-treated with Ozone] results in increased expression of RALGDS mRNA (PMID 32699268)
- [Acrolein co-treated with methacrylaldehyde co-treated with alpha-pinene co-treated with Ozone] results in increased oxidation of RANBP3 mRNA (PMID 32699268)
- [Air Pollutants results in increased abundance of [Acrolein co-treated with methacrylaldehyde co-treated with alpha-pinene co-treated with Ozone]] which results in increased oxidation of RANBP3 mRNA (PMID 32699268)
- [Volatile Organic Compounds co-treated with Ozone] results in increased oxidation of RANBP3 mRNA (PMID 32699268)
- [Acrolein co-treated with methacrylaldehyde co-treated with alpha-pinene co-treated with Ozone] results in increased oxidation of RAP1B mRNA (PMID 32699268)
- [Air Pollutants results in increased abundance of [Acrolein co-treated with methacrylaldehyde co-treated with alpha-pinene co-treated with Ozone]] which results in increased oxidation of RAP1B mRNA (PMID 32699268)
- [Volatile Organic Compounds co-treated with Ozone] results in increased oxidation of RAP1B mRNA (PMID 32699268)
- [Air Pollutants results in increased abundance of Ozone] which affects the expression of RAP1GAP2 mRNA (PMID 35430440)
- [Acrolein co-treated with methacrylaldehyde co-treated with alpha-pinene co-treated with Ozone] results in decreased expression of and results in increased oxidation of RAP1GDS1 mRNA (PMID 32699268)
- [Air Pollutants results in increased abundance of [Acrolein co-treated with methacrylaldehyde co-treated with alpha-pinene co-treated with Ozone]] which results in decreased expression of and results in increased oxidation of RAP1GDS1 mRNA (PMID 32699268)
- [Volatile Organic Compounds co-treated with Ozone] results in decreased expression of and results in increased oxidation of RAP1GDS1 mRNA (PMID 32699268)
- [Air Pollutants results in increased abundance of Ozone] which affects the expression of RAPGEF1 mRNA (PMID 35430440)
- [Acrolein co-treated with methacrylaldehyde co-treated with alpha-pinene co-treated with Ozone] results in increased oxidation of RAPGEF6 mRNA (PMID 32699268)
- [Air Pollutants results in increased abundance of [Acrolein co-treated with methacrylaldehyde co-treated with alpha-pinene co-treated with Ozone]] which results in increased oxidation of RAPGEF6 mRNA (PMID 32699268)
- [Volatile Organic Compounds co-treated with Ozone] results in increased oxidation of RAPGEF6 mRNA (PMID 32699268)
- [Acrolein co-treated with methacrylaldehyde co-treated with Ozone] results in increased expression of RAPGEFL1 mRNA (PMID 32845096)
- [Air Pollutants results in increased abundance of Ozone] which affects the expression of RAPGEFL1 mRNA (PMID 35430440)
- [Air Pollutants results in increased abundance of Ozone] which affects the expression of RAPSN mRNA (PMID 35430440)
- [Air Pollutants results in increased abundance of Ozone] which affects the expression of RARA mRNA (PMID 35430440)
- [Acrolein co-treated with methacrylaldehyde co-treated with Ozone] results in decreased expression of RARG mRNA (PMID 32845096)
- [Air Pollutants results in increased abundance of Ozone] which affects the expression of RARS mRNA (PMID 35430440)
- [Air Pollutants results in increased abundance of Ozone] which affects the expression of RASA2 mRNA (PMID 35430440)
- [Air Pollutants results in increased abundance of Ozone] which affects the expression of RASAL3 mRNA (PMID 35430440)
- [Air Pollutants results in increased abundance of Ozone] which affects the expression of RASGRP2 mRNA (PMID 35430440)
- [Air Pollutants results in increased abundance of Ozone] which affects the expression of RASGRP4 mRNA (PMID 35430440)
- [Air Pollutants results in increased abundance of Ozone] which results in increased expression of RASSF2 mRNA (PMID 26035830)
- [Air Pollutants results in increased abundance of Ozone] which affects the expression of RAVER1 mRNA (PMID 35430440)
- [Acrolein co-treated with methacrylaldehyde co-treated with alpha-pinene co-treated with Ozone] results in increased expression of RAVER2 mRNA (PMID 32699268)
- [Air Pollutants results in increased abundance of [Acrolein co-treated with methacrylaldehyde co-treated with alpha-pinene co-treated with Ozone]] which results in increased expression of RAVER2 mRNA (PMID 32699268)
- [Volatile Organic Compounds co-treated with Ozone] results in increased expression of RAVER2 mRNA (PMID 32699268)
- [Acrolein co-treated with methacrylaldehyde co-treated with alpha-pinene co-treated with Ozone] results in increased oxidation of RB1 mRNA (PMID 32699268)
- [Air Pollutants results in increased abundance of [Acrolein co-treated with methacrylaldehyde co-treated with alpha-pinene co-treated with Ozone]] which results in increased oxidation of RB1 mRNA (PMID 32699268)
- [Volatile Organic Compounds co-treated with Ozone] results in increased oxidation of RB1 mRNA (PMID 32699268)
- [Air Pollutants results in increased abundance of Ozone] which affects the expression of RBCK1 mRNA (PMID 35430440)
- [Acrolein co-treated with methacrylaldehyde co-treated with alpha-pinene co-treated with Ozone] results in increased expression of RBFOX2 mRNA (PMID 32699268)
- [Air Pollutants results in increased abundance of [Acrolein co-treated with methacrylaldehyde co-treated with alpha-pinene co-treated with Ozone]] which results in increased expression of RBFOX2 mRNA (PMID 32699268)
